# Pericycle, tissue not stated

Organism: Oryza sativa
Source: GreenCells
Tissue: tissue not stated

Published markers (14):
- LOC_Os01g58910: -; PCMDB
- LOC_Os02g52930: -; PCMDB
- LOC_Os02g56510: -; PCMDB
- LOC_Os03g50960: -; PCMDB
- LOC_Os04g15690: -; PCMDB
- LOC_Os05g06780: -; PCMDB
- LOC_Os05g47700: -; PCMDB
- LOC_Os06g45480: -; PCMDB
- LOC_Os06g48180: -; PCMDB
- LOC_Os07g44060: -; PCMDB
- LOC_Os09g22000: -; PCMDB
- LOC_Os10g02070: -; PCMDB
- LOC_Os11g31190: -; PCMDB
- LOC_Os11g38790: -; PCMDB
